Proposed model for the roles of miR-494-3p in mitochondrial biogenesis and thermogenesis in beige adipocytes
MiR-494-3p regulates mitochondrial biogenesis and thermogenesis through PGC1-α signalling in beige adipocytes. Mengistu Lemecha, et al. Sci Rep. 2018;8:15096. PMC6180067, F7

A proposed model for the roles of miR-494-3p in mitochondrial biogenesis and thermogenesis in beige adipocytes. In this model, cold/β3-AR adrenergic stimulation causes a decrease in miR-494-3p expression in beige adipocytes, thereby inducing mitochondrial biogenesis and thermogenesis. Catecholamine binds to β3-AR to activate the cAMP pathway and inhibit miR-494-3p expression, reducing the inhibitory activity of miR-494-3p on PGC1-α gene expression. β3-AR: β3- adrenergic receptor; AC: adenylate cyclase; cAMP: cyclic AMP; PKA: protein kinase A; HSL: hormone sensitive lipase; TFAM: mitochondrial transcription factor A; mtDNA: mitochondrial DNA; UCP1: uncoupling protein 1.
